AGTPBP1 (Homo sapiens): relations recorded in Comparative Toxicogenomics Database
This database curates links between chemicals and genes. Its gene-to-gene pairs are inferred by rule, often only because both genes are linked to the same chemical, so the cited papers may not show a direct effect.

AGTPBP1 has its state changed by ABCB1 [PMID 25728017, 28903495]; ALAD [PMID 16341691, 19515364, 20510440, 28903495, 30025905, 30081045]; ALDH2 [PMID 28212632, 28903495]; BACH1 [PMID 28903495, 36096218]; GCLM [PMID 25728017, 28903495]; GSTT1 [PMID 25728017, 28903495]; HECTD4 [PMID 28212632, 28903495]; MT2A [PMID 22005883, 28903495]; MYL2 [PMID 28212632, 28903495]; SLC11A2 [PMID 25483413, 28903495]; SLC4A7 [PMID 17687451, 28903495]; STIM1 [PMID 24953315, 28903495]; TRPC1 [PMID 24953315, 28903495]; VDR [PMID 19515364, 20692022, 23433214, 28903495].
AGTPBP1 is affected by Arsenic [PMID 25304211]; CGP 52608 [PMID 28238834]; Vitamin E [PMID 19244175]; aflatoxin M1 [PMID 30928695]; all-trans-retinoic acid [PMID 23724009, 33167477]; aristolochic acid A [PMID 33212167]; bisphenol A [PMID 20678512, 30816183, 32145629]; bortezomib [PMID 20977926]; cobalt dichloride [PMID 19376846]; copper(II) sulfate [PMID 19549813]; cyclosporin A [PMID 20106945, 25562108, 27989131]; dicrotophos [PMID 28302478]; doxorubicin [PMID 29803840]; lead(0) [PMID 28903495]; methylarsonous acid [PMID 24625837]; methylmercury chloride [PMID 28001369]; nickel sulfate [PMID 22714537]; paracetamol [PMID 21420995]; quercetin [PMID 21632981]; silicon dioxide [PMID 25351596]; tunicamycin [PMID 29453283]; valproic acid [PMID 25979313, 29154799].
AGTPBP1 is in a complex with RORA.